SCN2A (sodium channel, voltage-gated, type II, alpha subunit)
Signalling relations curated in SPIKE. Organism: Homo sapiens.

- Upstream: KDM1A inhibits (-) SCN2A [Shi 2005, PMID 16140033]
- Interacts with: DLG3 (Y2H) [PMID 16169070]; ARHGEF10L (Y2H) [PMID 16169070, 17145710]; MPP3 (IP) [PMID 16169070]; RNF130 (IP) [PMID 16169070]